Curated chemical-gene interactions, Comparative Toxicogenomics Database
Organism: organism not stated

Interactions in context:
- the compound binds to and results in decreased activity of PPARG protein (PMID 11416043)
- the compound inhibits the reaction [Rosiglitazone results in increased activity of PPARG protein] (PMID 11416043)

Compound: PD 068235 (MeSH C430895)
